# Brother of regulator of imprinted sites (gene BORIS, UniProt B2CML0, BMDBP02430)

Organism: Bos taurus
Type: enzyme
General function: Involved in nucleic acid binding

## Associated metabolites
Zinc